Pathway figure: Glutamine metabolic rewiring
Paper: Redox control of glutamine utilization in cancer. L Alberghina, et al. Cell Death Dis. 2014 Dec;5(12):e1561. PMC4454159, F1
Possible Homo sapiens genes, matched automatically to the figure's text: NNT, AIR, ABR, CIT, MAL, GLS2

Caption: Schematic representation of glutamine metabolic rewiring. Glutamine imported via Slc1a5 enters in a complex metabolic pathway, described in the text, so that both its carbon and nitrogen are utilized to promote growth and survival of cancer cells. AcCoA, acetyl-CoA; ACL, ATP citrate lyase; Akg, α-ketoglutarate; Ala, alanine; Arg, arginine; Asn, asparagine; Asp, aspartate; Cit, citrate; Cys, cysteine; FFA, fatty acids; Fum, Fumarate; GDH, glutamate dehydrogenase; Gln, glutamine; Glu, glutamate; Gly, glycine; GOT, glutamic-oxaloacetic transaminase; GSH, glutathione reduced; GSSG, glutathione oxidized; Isocit, isocitrate; Mal, malate; MDH 1 and 2, malate dehydrogenase; ME, malic enzyme; NEAA, non-essential amino acids; NNT, nicotinamide nucleotide transhydrogenase; Oaa, oxalacetate; PDH, pyruvate dehydrogenase; PDHKs, pyruvate dehydrogenase kinases; Pyr, pyruvate; ROS, reactive species oxygen; Succ, succinate
